GUK1 (guanylate kinase 1)
Signalling relations curated in SPIKE. Organism: Homo sapiens.

Interacts with: UBE2Z (Y2H) [PMID 19549727]